plumbagin
Caenorhabditis elegans, Comparative Toxicogenomics Database, MeSH C014758

Plumbagin results in increased expression of mRNA:
- dod-17, dod-24, gst-10, gst-13, gst-4, mtl-1, nit-1, sodh-2, spp-12, stdh-2 (PMID 21765926)

Plumbagin results in increased activity of promoter:
- gst-4 (PMID 21765926)

Plumbagin results in decreased expression of mRNA:
- lys-7 (PMID 21765926)
